pknJ
Mycobacterium tuberculosis, iPTMnet

Note: the organism is that of the substrates

Substrates (phosphorylation sites) (1):
- pknJ (transmembrane serine/threonine-protein kinase PknJ): T168 (UniProt); T171 (UniProt); T173 (UniProt); PMID 20185505; T168 (UniProt); T171 (UniProt); T173 (UniProt); T179 (UniProt); PMID 20185505, 20520732
